Methionine Sulfoximine
Danio rerio, Comparative Toxicogenomics Database, MeSH D008717

Effects on cell and tissue processes:
- [azo rubin S affects amino acid metabolic process] which results in increased abundance of Methionine Sulfoximine, in Embryo, Nonmammalian (PMID 35146542)
